labradimil
Type: peptide

Targets:
1. B2 receptor [Bdkrb2] (agonist, full agonist; pKi 7.7-8.0; rat; PMID 10514288, 7965719)
2. B2 receptor [BDKRB2] (agonist, full agonist, selective; pIC50 7.5; human; PMID 23362191)